Serine/threonine-protein kinase ULK1 (gene ULK1, UniProt O75385, HMDBP01330, locus 12q24.3); also called Unc-51-like kinase 1

Organism: Homo sapiens
Type: enzyme
EC: 2.7.11.1
Location: Cytoplasm; cytosol; Preautophagosomal structure
General function: Involved in protein kinase activity
Specific function: Involved in autophagy. Required for autophagosome formation. Target of the TOR kinase signaling pathway that regulates autophagy through the control of phosphorylation status of ATG13/KIAA0652 and ULK1, and the regulation of the ATG13-ULK1-RB1CC1 complex. Phosphorylates ATG13/KIAA0652. Involved in axon growth. Plays an essential role in neurite extension of cerebellar granule cells
Domains: Pkinase (PF00069)

Associated metabolites
Adenosine triphosphate; ADP

Gene Ontology
Function: protein serine/threonine kinase activity; protein binding; protein kinase activity; adenyl nucleotide binding; transferase activity; transferase activity, transferring phosphorus-containing groups; kinase activity; nucleoside binding; catalytic activity; binding; purine nucleoside binding; adenyl ribonucleotide binding; atp binding
Process: axonogenesis; metabolic process; cell projection organization; cell projection morphogenesis; neuron projection morphogenesis; protein amino acid phosphorylation; phosphorylation; phosphate metabolic process; phosphorus metabolic process; signal transduction; regulation of cellular process; cellular metabolic process; regulation of biological process; biological regulation; cellular process

References
PMID 18669648, PMID 19690332, PMID 18691976, PMID 19369195, PMID 17081983, PMID 19413330, PMID 16541075, PMID 12168954, PMID 18220336, PMID 9872452, PMID 17344846, PMID 17192257, PMID 9693035, PMID 11146101, PMID 19597335, PMID 19211835, PMID 18936157